Organism: Wigglesworthia glossinidia brevipalpis

Sub-pathway: malonyl-CoA from acetyl-CoA
Step 1 of 1: Acetyl-coenzyme A carboxylase carboxyl transferase subunit alpha, gene accA (WIGBR3780), UniProt Q8D2H6, EC 2.1.3.15
  N(6)-carboxybiotinyl-L-lysyl-[protein] + acetyl-CoA = N(6)-biotinyl-L-lysyl-[protein] + malonyl-CoA [RHEA:54728]
  Location: Cytoplasm
  Function: Component of the acetyl coenzyme A carboxylase (ACC) complex. First, biotin carboxylase catalyzes the carboxylation of biotin on its carrier protein (BCCP) and then the CO(2) group is transferred by the carboxyltransferase to acetyl-CoA to form malonyl-CoA.
  Evidence for the pathway: by sequence model
Step 1 of 1: Acetyl-coenzyme A carboxylase carboxyl transferase subunit beta, gene accD (WIGBR3100), UniProt Q8D2P4, EC 2.1.3.15
  N(6)-carboxybiotinyl-L-lysyl-[protein] + acetyl-CoA = N(6)-biotinyl-L-lysyl-[protein] + malonyl-CoA [RHEA:54728]
  Cofactors: Zn(2+)
  Location: Cytoplasm
  Evidence for the pathway: by sequence model

Pathway: malonyl-CoA biosynthesis (lipid metabolism) in Wigglesworthia glossinidia brevipalpis.
